Organism: Homo sapiens
Source: CollecTRI2
Regulator class: candidate transcription cofactor
Content: signed links from curated resources and from text mining of abstracts (ExTRI2); counts in brackets are statements of an increase or a decrease

Activated targets (5):
- PRDM9 (PR/SET domain 9): ExTRI2 (2 up, 0 down); PMID 30827841, 37527654
- CDH1 (cadherin 1): ExTRI2 (2 up, 0 down); PMID 30655767
- TGFB2 (transforming growth factor beta 2): ExTRI2; PMID 35860629
- MYBL2 (MYB proto-oncogene like 2): ExTRI2 (6 up, 1 down); PMID 15056460, 11500496, 12397079, 15923606, 14506250
- ASH1L (ASH1 like histone lysine methyltransferase): ExTRI2 (4 up, 0 down); PMID 30827841, 37527654, 30827843

Repressed targets (3):
- CDK1 (cyclin dependent kinase 1): ExTRI2 (4 up, 1 down); PMID 21324423
- CDKN1A (cyclin dependent kinase inhibitor 1A): ExTRI2 (2 up, 4 down); PMID 21621175, 30655767
- TP53 (tumor protein p53): ExTRI2; PMID 21621175

Targets with no sign in the literature, given a positive sign by the database's default rules (4):
- FGFR2 (fibroblast growth factor receptor 2): ExTRI2; PMID 24462114
- SIN3A (SIN3 transcription regulator family member A): ExTRI2; PMID 12391155
- TUFM (Tu translation elongation factor, mitochondrial): ExTRI2; PMID 35985547
- TNP2 (transition protein 2): ExTRI2; PMID 27573846

Regulator: MORF4L1 (mortality factor 4 like 1)
